MNXR186665: reaction in the MetaNetX namespace

Reaction: acetyl-CoA (MNXM1104266) + 5-amino-2-hydroxybenzoate (MNXM19283) + H(+) (MNXM1) = N-acetyl-5-aminosalicylic acid (MNXM19565) + CoA (MNXM727276)
Mass and charge balanced.
Compounds:
- acetyl-CoA (MNXM1104266; chebi:57288), C23H34N7O17P3S, charge -4, SMILES CC(=O)SCCNC(=O)CCNC(=O)[C@H](O)C(C)(C)COP(=O)([O-])OP(=O)([O-])OC[C@H]1O[C@@H](N2C=NC3=C2N=CN=C3N)[C@H](O)[C@@H]1OP(=O)([O-])[O-]
- 5-amino-2-hydroxybenzoate (MNXM19283; chebi:20551), C7H6NO3, charge -1, SMILES NC1=CC=C(O)C(C(=O)[O-])=C1
- H(+) (MNXM1; mnx:PROTON), H, charge 1, SMILES [H+]
- N-acetyl-5-aminosalicylic acid (MNXM19565; chebi:89810), C9H9NO4, charge 0, SMILES CC(=O)NC1=CC=C(O)C(C(=O)O)=C1
- CoA (MNXM727276; chebi:57287), C21H32N7O16P3S, charge -4, SMILES CC(C)(COP(=O)([O-])OP(=O)([O-])OC[C@H]1O[C@@H](N2C=NC3=C2N=CN=C3N)[C@H](O)[C@@H]1OP(=O)([O-])[O-])[C@@H](O)C(=O)NCCC(=O)NCCS
EC numbers: 2.3.1

The same reaction in each source database:
- MetaCyc RXN-19524: acetyl-CoA + 5-aminosalicylate => N-acetyl-5-aminosalicylate + coenzyme A
- ModelSEED rxn46060: Acetyl-CoA + 5-aminosalicylate = CoA + 5-acetamido-2-hydroxybenzoate
- VMH AC5ASAc: Acetyl-CoA + 5-Aminosalicylic Acid (Mesalamine) => Coenzyme A + N-Acetyl-5-Aminosalicylic Acid
